Organism: Homo sapiens
Source: UniProt family, family

Members (5):
1. MINDY1, MINDY2, MINDY3, MINDY4, MINDY4B

Category: MINDY deubiquitinase